2-aza-L-tyrosine 2,3-aminomutase
KEGG reaction R11391

## Equation
Azatyrosine <=> (R)-2-Aza-beta-tyrosine

## Compounds
* Azatyrosine (C21325, C8H10N2O3)
* (R)-2-Aza-beta-tyrosine (C21326, C8H10N2O3)

## Substrate-product pairs
* Azatyrosine / (R)-2-Aza-beta-tyrosine (RC00366)

## Pathways
* Biosynthesis of enediyne antibiotics (map01059)
* Metabolic pathways (map01100)
* Biosynthesis of secondary metabolites (map01110)

## Modules
* Kedarcidin 2-aza-3-chloro-beta-tyrosine moiety biosynthesis, azatyrosine => 2-aza-3-chloro-beta-tyrosyl-PCP (M00832)

## Enzymes
* (EC 5.4.3.-)

## Orthologs
* MIO-dependent 2-aza-L-tyrosine aminomutase (kedY4, K21227)
